Organism: Caenorhabditis elegans

Sub-pathway: tetrahydrobiopterin from 7,8-dihydroneopterin triphosphate
Step 1 of 3: Putative 6-pyruvoyl tetrahydrobiopterin synthase, gene ptps-1, UniProt O02058, EC 4.2.3.12
  7,8-dihydroneopterin 3'-triphosphate = 6-pyruvoyl-5,6,7,8-tetrahydropterin + triphosphate + H(+) [RHEA:22048]
  Cofactors: Zn(2+)

Pathway: tetrahydrobiopterin biosynthesis (cofactor biosynthesis) in Caenorhabditis elegans.
